HBO1-4.2 histone acetyltransferase complex
Organism: Homo sapiens
Complex Portal accession: CPX-719
Also called: ING4:KIAA0239:KAT7:MEAF6 complex; ING4:PHF15:KAT7:MEAF6 complex; ING4:JADE2:HBO1:MEAF6complex; ING4:JADE2:HBOa:MEAF6 complex; ING4:JADE2:MYST2:MEAF6 complex; ING4:JADE2:KAT7:CENP-28 complex; ING4:JADE2:KAT7:EAF6 complex

Regulates chromatin modification and structure via histone acetylation. The HBO1 complex is a histone H4-specific acetyltransferase which targets H4K5/8/12 on chromatin and appears to be responsible for the bulk of histone H4 acetylation in vivo. It may also have a reduced activity toward histone H3. The p53 pathway appears to be a main target of the complex, at least in part through direct transcription regulation at the initiation site of p21/CDKN1A.

Properties: The JADE2 subunit acts as a scaffold protein for this complex and has two PHD-type zinc fingers which direct the acetylation of the H4 tail. There is no direct interaction between KAT7 and ING4. Both subunits are bound to JADE2 that acts as a bridge to connect them. MEAF6 binds JADE2, but requires the presence of ING4. The ING4 subunit has a PHD-type zinc finger that mediates binding to histone H3 methylated at lysine 4 (H3K4me3), which appears to stimulate the activity of this complex.

Gene Ontology: histone acetyltransferase activity (H4-K12 specific) (GO:0043997); histone acetyltransferase activity (H4-K8 specific) (GO:0043996); histone acetyltransferase activity (H4-K5 specific) (GO:0043995); regulation of DNA biosynthetic process (GO:2000278); H3 histone acetyltransferase activity (GO:0010484); nucleoplasm (GO:0005654); histone acetyltransferase complex (GO:0000123); regulation of cell cycle (GO:0051726); regulation of transcription, DNA-templated (GO:0006355); core promoter sequence-specific DNA binding (GO:0001046); regulation of cell growth (GO:0001558); DNA binding (GO:0003677)

Components:
- zinc(2+) (CHEBI:29105)
- KAT7 (Histone acetyltransferase KAT7, UniProt O95251)
- MEAF6 (Chromatin modification-related protein MEAF6, UniProt Q9HAF1)
- JADE2 (E3 ubiquitin-protein ligase Jade-2, UniProt Q9NQC1)
- ING4 (Inhibitor of growth protein 4, UniProt Q9UNL4)

EC: 2.3.1.48
Rhea reactions: RHEA:21992
Reactome: R-HSA-3321873
hu.MAP: huMAP3_08842.1, huMAP3_03602.1
Evidence: biological system reconstruction evidence based on inference from background scientific knowledge used in manual assertion (ECO:0005547)
References: PMID 16387653, PMID 22144582